Calcium DL-pantothenate (cpd30684) in ModelSEED biochemistry

Formed in:
- Calcium DL-pantothenate [inside] <=> Calcium DL-pantothenate [outside] (rxn39106)